A mathematical model (Trypanosoma brucei)

Compartments: total cell (size 5.7); glycosome (size 0.2446) GO:0020015; cytosol (size 5.4554) GO:0005829; extracellular (size 1) GO:0005576

Species
- Glucose [total cell]: symbol GlcI; initial 0.0340009; CHEBI:17234; KEGG C00293
- Phosphates in Glycosome [glycosome]: symbol Pg; initial 7.63936; CHEBI:35780
- Glucose 6-phosphate [glycosome]: symbol Glc6P; initial 2.07199; CHEBI:17665; KEGG C00668
- Fructose 6-phosphate [glycosome]: symbol Fru6P; initial 0.511773; CHEBI:16084; KEGG C05345
- Fructose 1,6-bisphosphate [glycosome]: symbol Fru16BP; initial 16.5371; CHEBI:28013; KEGG C05378
- Dihydroxyacetone phosphate [total cell]: symbol DHAP; initial 3.89921; CHEBI:16108; KEGG C00111
- Glyceraldehyde 3-phosphate [glycosome]: symbol GAP; initial 0.0399329; CHEBI:29052; KEGG C00118
- NAD [glycosome]: initial 3.95514; CHEBI:15846; KEGG C00003
- 1,3-bisphosphoglycerate [glycosome]: symbol BPGA13; initial 0.0326745; CHEBI:16001; KEGG C00236
- NADH [glycosome]: initial 0.0448639; CHEBI:16908; KEGG C00004
- Pyruvate [cytosol]: symbol Pyr; initial 4.77413; CHEBI:15361; KEGG C00022
- 3-PGA 2-PGA PEP [total cell]: symbol Nb; initial 1.59603; KEGG C00197; KEGG C00631; KEGG C00074; CHEBI:18021; CHEBI:17794; CHEBI:17835
- Phosphates cytosol [cytosol]: symbol Pc; initial 6.51839; CHEBI:35780
- Pyruvate external [extracellular]: symbol PyrE; initial 0; fixed; CHEBI:32816; KEGG C00022
- Glycerol [glycosome]: symbol Gly; initial 0; fixed; CHEBI:17754; KEGG C00116
- Glucose external [extracellular]: symbol GlcE; initial 5; fixed; CHEBI:17234; KEGG C00293
- Glycerol 3-phosphate [total cell]: symbol Gly3P; initial 0; fixed; CHEBI:15978; KEGG C00093
- ATP cyt. [cytosol]: symbol ATPc; CHEBI:15422; KEGG C00002
- ADP cyt. [cytosol]: symbol ADPc; CHEBI:16761; KEGG C00008
- ATP gly. [glycosome]: symbol ATPg; CHEBI:15422; KEGG C00002
- ADP gly. [glycosome]: symbol ADPg; CHEBI:16761; KEGG C00008
- DHAP gly. [glycosome]: symbol DHAPg; CHEBI:16108; KEGG C00111
- DHAP cyt. [cytosol]: symbol DHAPc; CHEBI:16108; KEGG C00111
- Gy3P c. [cytosol]: symbol Gly3Pc; CHEBI:15978; KEGG C00093
- Gy3P g. [glycosome]: symbol Gly3Pg; CHEBI:15978; KEGG C00093
- 3-PGA g. [glycosome]: symbol PGAg; CHEBI:18021; KEGG C00074
- PEP c. [cytosol]: symbol PEPc; CHEBI:18021; KEGG C00074

Reactions
1. Glucose transport: Glucose external [extracellular] <=> Glucose [total cell]
   rate = tot_cell / Vt * Vm1 * (GlcE - GlcI) / (K1Glc + GlcE + GlcI + afac * GlcE * GlcI / K1Glc)
   with Vm1 = 106.2 nanomole per min per mg, K1Glc = 2 mM, afac = 0.75
   GO:0046323, Reactome REACT_2092
2. Hexokinase: Phosphates in Glycosome [glycosome] + Glucose [total cell] => Glucose 6-phosphate [glycosome]
   modifiers: ATP gly. [glycosome], ADP gly. [glycosome]
   rate = tot_cell / Vt * Vm2 * GlcI * ATPg / (K2ATPg * K2GlcI * (1 + Glc6P / K2Glc6P + GlcI / K2GlcI) * (1 + ATPg / K2ATPg + ADPg / K2ADPg))
   with Vm2 = 625 nanomole per min per mg, K2ATPg = 0.116 mM, K2GlcI = 0.1 mM, K2Glc6P = 12 mM, K2ADPg = 0.126 mM
   KEGG R00299, EC 2.7.1.2, Reactome REACT_1318
3. Glucose-phosphate isomerase: Glucose 6-phosphate [glycosome] <=> Fructose 6-phosphate [glycosome]
   rate = tot_cell / Vt * Vm3 * (Glc6P / K3Glc6P - Fru6P / K3Fru6P) / (1 + Glc6P / K3Glc6P + Fru6P / K3Fru6P)
   with Vm3 = 848 nanomole per min per mg, K3Glc6P = 0.4 mM, K3Fru6P = 0.12 mM
   KEGG R00771, EC 5.3.1.9, Reactome REACT_1164
4. Phosphofructokinase: Phosphates in Glycosome [glycosome] + Fructose 6-phosphate [glycosome] => Fructose 1,6-bisphosphate [glycosome]
   modifier: ATP gly. [glycosome] (raises the rate)
   rate = tot_cell / Vt * K4i1Fru16BP * Vm4 * Fru6P * ATPg / (K4ATPg * K4Fru6P * (K4i1Fru16BP + Fru16BP) * (1 + Fru16BP / K4i2Fru16BP + Fru6P / K4Fru6P) * (1 + ATPg / K4ATPg))
   with K4i1Fru16BP = 15.8 mM, Vm4 = 780 nanomole per min per mg, K4ATPg = 0.026 mM, K4Fru6P = 0.82 mM, K4i2Fru16BP = 10.7 mM
   KEGG R00756, EC 2.7.1.11, Reactome REACT_736
5. Aldolase: Fructose 1,6-bisphosphate [glycosome] <=> Glyceraldehyde 3-phosphate [glycosome] + Dihydroxyacetone phosphate [total cell]
   modifiers: DHAP gly. [glycosome], ATP gly. [glycosome], ADP gly. [glycosome]
   rate = tot_cell / Vt * (Vm5f * Fru16BP / (0.009 * (1 + ATPg / 0.68 + ADPg / 1.51 + (sumAg - (ATPg + ADPg)) / 3.65)) - Vm5r * GAP * DHAPg / (K5DHAP * K5GAP)) / (1 + GAP / K5GAP + DHAPg / K5DHAP + GAP * DHAPg / (K5DHAP * K5GAP) + Fru16BP / (0.009 * (1 + ATPg / 0.68 + ADPg / 1.51 + (sumAg - (ATPg + ADPg)) / 3.65)) + Fru16BP * GAP / (K5GAPi * 0.009 * (1 + ATPg / 0.68 + ADPg / 1.51 + (sumAg - (ATPg + ADPg)) / 3.65)))
   with Vm5r = 219.555 nanomole per min per mg, K5DHAP = 0.015 mM, K5GAP = 0.067 mM, Vm5f = 184.5 nanomole per min per mg, K5GAPi = 0.098 mM
   KEGG R01070, EC 4.1.2.13, Reactome REACT_1602
6. Triosephosphate isomerase: Dihydroxyacetone phosphate [total cell] <=> Glyceraldehyde 3-phosphate [glycosome]
   modifier: DHAP gly. [glycosome] (raises the rate)
   rate = tot_cell / Vt * TPIact * Vm6 * (DHAPg / K6DHAPg - 5.7 * GAP / K6GAP) / (1 + GAP / K6GAP + DHAPg / K6DHAPg)
   with Vm6 = 842 nanomole per min per mg, K6GAP = 0.25 mM, K6DHAPg = 1.2 mM
   KEGG R01015, EC 5.3.1.1, Reactome REACT_775
7. Glyceraldehyde 3-phosphate dehydrogenase: Glyceraldehyde 3-phosphate [glycosome] + NAD [glycosome] <=> NADH [glycosome] + 1,3-bisphosphoglycerate [glycosome]
   rate = tot_cell / Vt * Vm7 * Vm7f * (GAP * NAD / K7GAP / K7NAD - Vm7r / Vm7f * BPGA13 * NADH / K7BPGA13 / K7NADH) / ((1 + GAP / K7GAP + BPGA13 / K7BPGA13) * (1 + NAD / K7NAD + NADH / K7NADH))
   with Vm7 = 1, Vm7f = 1470 nanomole per min per mg, K7GAP = 0.15 mM, K7NAD = 0.45 mM, Vm7r = 984.9 nanomole per min per mg, K7BPGA13 = 0.1 mM, K7NADH = 0.02 mM
   KEGG R01061, EC 1.2.1.12, Reactome REACT_1847
8. Glycerol 3-phosphate dehydrogenase: Dihydroxyacetone phosphate [total cell] + NADH [glycosome] <=> NAD [glycosome] + Glycerol 3-phosphate [total cell]
   modifiers: DHAP gly. [glycosome] (raises the rate), Gy3P g. [glycosome]
   rate = tot_cell / Vt * Vm8 * Vm8f * (NADH * DHAPg / (K8DHAPg * K8NADH) - Vm8r * NAD * Gly3Pg / (K8Gly3Pg * K8NAD * Vm8f)) / ((1 + NAD / K8NAD + NADH / K8NADH) * (1 + DHAPg / K8DHAPg + Gly3Pg / K8Gly3Pg))
   with Vm8 = 1, Vm8f = 533 nanomole per min per mg, K8DHAPg = 0.1 mM, K8NADH = 0.01 mM, Vm8r = 149.24 nanomole per min per mg, K8Gly3Pg = 2 mM, K8NAD = 0.4 mM
   KEGG R00841, EC 3.1.3.21, Reactome REACT_1146
9. Glycerol 3-phosphate oxidase: Glycerol 3-phosphate [total cell] => Dihydroxyacetone phosphate [total cell]
   modifier: Gy3P c. [cytosol] (raises the rate)
   rate = tot_cell / Vt * Vm9 * Gly3Pc / (K9Gly3Pc * 1 + Gly3Pc)
   with Vm9 = 368 nanomole per min per mg, K9Gly3Pc = 1.7 mM
   KEGG R00846, EC 1.1.3.21
10. Pyruvate transport: Pyruvate [cytosol] => Pyruvate external [extracellular]
   rate = tot_cell / Vt * Vm10 * Pyr / K10Pyr / (1 + Pyr / K10Pyr)
   with Vm10 = 200 nanomole per min per mg, K10Pyr = 1.96 mM
11. Phosphoglycerate kinase: 1,3-bisphosphoglycerate [glycosome] <=> 3-PGA 2-PGA PEP [total cell] + Phosphates in Glycosome [glycosome]
   modifiers: ADP gly. [glycosome] (raises the rate), ATP gly. [glycosome] (lowers the rate), 3-PGA g. [glycosome] (lowers the rate)
   rate = tot_cell / Vt * Vm11 * Vm11f * ((-Vm11r) * PGAg * ATPg / (K11ATPg * K11PGA3 * Vm11f) + BPGA13 * ADPg / (K11ADPg * K11BPGA13)) / ((1 + BPGA13 / K11BPGA13 + PGAg / K11PGA3) * (1 + ATPg / K11ATPg + ADPg / K11ADPg))
   with Vm11 = 1, Vm11f = 640 nanomole per min per mg, Vm11r = 18.56 nanomole per min per mg, K11ATPg = 0.29 mM, K11PGA3 = 1.62 mM, K11ADPg = 0.1, K11BPGA13 = 0.05
   EC 2.7.2.3
12. Pyruvate kinase: 3-PGA 2-PGA PEP [total cell] => Phosphates cytosol [cytosol] + Pyruvate [cytosol]
   modifiers: PEP c. [cytosol] (raises the rate), ADP cyt. [cytosol] (lowers the rate), ATP cyt. [cytosol]
   rate = tot_cell / Vt * Vm12 * (PEPc / (0.34 * (1 + ADPc / 0.57 + ATPc / 0.64)))^n12 * ADPc / K12ADP / ((1 + (PEPc / (0.34 * (1 + ADPc / 0.57 + ATPc / 0.64)))^n12) * (1 + ADPc / K12ADP))
   with n12 = 2.5, Vm12 = 2600 nanomole per min per mg, K12ADP = 0.114 mM
   EC 2.7.1.40, KEGG R00200, Reactome REACT_1911
13. ATPase: Phosphates cytosol [cytosol] => (nothing)
   modifiers: ATP cyt. [cytosol], ADP cyt. [cytosol]
   rate = tot_cell / Vt * K13 * ATPc / ADPc
   with K13 = 50 nanomole per min per mg
   GO:0006200
14. Glycerol kinase: Glycerol 3-phosphate [total cell] <=> Phosphates in Glycosome [glycosome] + Glycerol [glycosome]
   modifiers: ADP gly. [glycosome], Gy3P g. [glycosome] (raises the rate), ATP gly. [glycosome] (lowers the rate)
   rate = tot_cell / Vt * Vm14 * (Vm14f * ADPg * Gly3Pg / (K14ADPg * K14Gly3Pg) - Gly * Vm14r * ATPg / (K14ATPg * K14Gly)) / ((1 + Gly / K14Gly + Gly3Pg / K14Gly3Pg) * (1 + ATPg / K14ATPg + ADPg / K14ADPg))
   with Vm14 = 1, Vm14r = 33400 nanomole per min per mg, K14ATPg = 0.19 mM, K14Gly = 0.12 mM, Vm14f = 200 nanomole per min per mg, K14ADPg = 0.12 mM, K14Gly3Pg = 5.1 mM
   KEGG R00847, EC 2.7.1.30

Rules and equations
- Vc = cytosol * Vt / tot_cell
- Vg = glycosome * Vt / tot_cell
- ATPg = (Pg * (1 - 4 * KeqAK) - sumAg + ((sumAg - (1 - 4 * KeqAK) * Pg)^2 + 4 * (1 - 4 * KeqAK) * KeqAK * Pg^2)^0.5) / (2 * (1 - 4 * KeqAK))
- ADPg = Pg - 2 * ATPg
- ATPc = (Pc * (1 - 4 * KeqAK) - sumAc + ((sumAc - (1 - 4 * KeqAK) * Pc)^2 + 4 * (1 - 4 * KeqAK) * KeqAK * Pc^2)^0.5) / (2 * (1 - 4 * KeqAK))
- ADPc = Pc - 2 * ATPc
- DHAPc = sumc5 * (1 + Vc / Vg) * DHAP / (sumc4 + sumc5 * Vc / Vg - (BPGA13 + 2 * Fru16BP + Fru6P + GAP + Glc6P + Pg))
- DHAPg = (DHAP * Vt - DHAPc * Vc) / Vg
- Gly3Pc = sumc5 - DHAPc
- Gly3Pg = Gly3Pc * DHAPg / (Keq_anti * DHAPc)
- Gly3P = (Gly3Pc * cytosol + Gly3Pg * glycosome) / tot_cell
- PGAg = Nb * (1 + Vc / Vg) / (1 + (1 + Keq_PGM + Keq_PGM * Keq_ENO) * Vc / Vg)
- PEPc = Keq_ENO * Keq_PGM * PGAg

Parameters
Vt (tot volume per mg protein) = 5.7 microlitre per mg; TPIact = 1; sumAc = 3.9 mM; sumAg = 6 mM; KeqAK = 0.442; Keq_anti = 1; sumc4 = 45 mM; sumc5 = 5 mM; Keq_PGM = 0.187; Keq_ENO = 6.7

This is Bakker2001_Glycolysis (BioModels BIOMD0000000071).

Organism: Trypanosoma brucei
Publication: PMID 11415442
Annotated as: KEGG tbr00010, GO:0006096, Reactome REACT_1383

.
.
.
SBML level 2 code generated for the JWS Online project by Jacky Snoep using PySCeS
Run this model online at http://jjj.biochem.sun.ac.za
To cite JWS Online please refer to: Olivier, B.G. and Snoep, J.L. (2004) Web-based modelling using JWS Online , Bioinformatics, 20:2143-2144
.
.
Biomodels Curation: The paper refers to the model equations present in Bakker et al's " Glycolysis in bloodstream from Trypanosoma brucei can be understood in terms of the kinetics of glycolytic enzymes" (Pubmed ID: 9013556), also, the authors claim that some of the modifications in these equations were made based on the experimental results from the paper "Contribution of glucose transport in the control of glycolytic flux in Trypanosoma brucei" (Pubmed ID: 10468568). The model reproduces the various flux values in Fig 3 for 100% TPI activity. It also matches with the values provided in Table 2 of the paper. The model was successfully tested with Copasi and SBML ODE Solver.
The volumes are set to the values containing 1 mg of total protein per microlitre total cell volume. To change the protein concentration use Vt , the total cell volume in micro litre per mg protein.
To change the TPI activity use the global parameter TPIact .